Reaction: ATP + L-Galactoheptulose <-> ADP + L-Galactoheptulose 1-phosphate (SABIO-RK)

Rattus norvegicus: ketohexokinase (EC 2.7.1.3), Khk (Q02974). Source: Purification and properties of rat liver fructokinase (PMID 6029444).
  L-Galactoheptulose + ATP => L-Galactoheptulose 1-phosphate + ADP; tissue liver; rate law Michaelis-Menten; pH 7.5, 25 °C; concentration(ATP) 0.015 M, Km(L-Galactoheptulose) 0.0023 M, Vmax 0.0001767 mol s^-1 g^-1, concentration(L-Galactoheptulose) 0.0005 to 0.025 M